Compound: Ammodendrine
KEGG compound C10125
Also called: Spherocarpine

## Properties
- Formula: C12H20N2O
- Exact mass: 208.1576
- Mol weight: 208.30

## Classification
- Phytochemical compounds > Alkaloids > Alkaloids derived from lysine > Piperidine alkaloids

## Cross-references
- CAS: 494-15-5
- PubChem: 12311
- KNApSAcK: C00002014
- NIKKAJI: J92.893C
